Frat1 (MGI:MGI:109450)
GO-CAM causal activity model. Organism: Mus musculus.

Annotated activities:
- Frat1 acts causally upstream of or within protein export from nucleus (occurs in embryonic stem cell) [direct assay: PMID 22064483]
- Frat1 acts causally upstream of or within not Wnt signaling pathway [genetic interaction: PMID 15681612]
- Frat1 acts causally upstream of or within embryonic axis specification [direct assay: PMID 10534617]
- Frat1 has protein binding; input Gsk3b; occurs in embryonic stem cell [physical interaction: PMID 22064483]
Other statements:
- Frat1 (located in cytoplasm (part of embryonic stem cell)) [direct assay: PMID 22064483]
- Frat1 (located in nucleus (part of embryonic stem cell)) [direct assay: PMID 22064483]